Kaempferide (cpd06987) in ModelSEED biochemistry

formula C16H11O6, charge -1, mass 299.0; SMILES COc1ccc(-c2oc3cc([O-])cc(O)c3c(=O)c2O)cc1; InChIKey SQFSKOYWJBQGKQ-UHFFFAOYSA-M

Synonyms: 5,7-dihydroxy-2-(4-methoxyphenyl)-4-oxo-4H-chromen-3-olate; Kaempferol 4'-methyl ether; Kempferide; kaempferide anion

KEGG C10098; MetaCyc CPD-7252; ChEBI 58925

Formed in:
- S-Adenosyl-L-methionine + Luteolin <=> S-Adenosyl-homocysteine + H+ + Kaempferide (rxn04622, EC 2.1.1.155)
- S-Adenosyl-L-methionine + Kaempferol <=> S-Adenosyl-homocysteine + H+ + Kaempferide (rxn39774, EC 2.1.1.155)
Consumed in:
- UDP-glucose + Kaempferide <=> UDP + H+ + kaempferide 3-O-glucoside (rxn40827)
- O2 + Kaempferide + Reduced flavin <=> H2O + Formaldehyde + H+ + Flavin + Kaempferol (rxn42434)
- S-Adenosyl-L-methionine + Kaempferide <=> S-Adenosyl-homocysteine + H+ + 3,4'-dimethylkaempferol (rxn43635)
- S-Adenosyl-L-methionine + Kaempferide <=> S-Adenosyl-homocysteine + H+ + 7,4'-dimethylkaempferol (rxn47383)